Reaction: ATP + Guanidinoacetate <-> ADP + Phosphoguanidinoacetate (SABIO-RK)
Pathways: Arginine and proline metabolism; Metabolic pathways
KEGG Reaction: R02575